SPINK6: pathway-derived functional interactions
Reactome functional interaction network. Organism: Homo sapiens.

- SPINK6 is functionally linked, without direction, to [same complex, shared input] KLK12, KLK13, KLK14, KLK5.